Phosphorylation of proteins involved in G1/S transition by active Cyclin E:Cdk2 complexes

Organism: Homo sapiens
Source: Reactome R-HSA-69200

The G1/S transition is facilitated by Cyclin E:Cdk2-mediated phoshorylation of proteins including Rb and Cyclin Kinase Inhibitors (CKIs).
References, PMID: 12851482

Part of: Cyclin E associated events during G1/S transition

Steps:

1. Cyclin E:CDK2-mediated phosphorylation of RB1
Reaction: 14 ATP + CCNE:p-T160-CDK2:hypophosphorylated RB1 → Cyclin E:p-T160-CDK2 + 14 ADP + 14 hyperphosphorylated RB1
Takes place in: nucleoplasm
Enzyme or catalyst: CCNE:p-T160-CDK2:hypophosphorylated RB1, cyclin-dependent protein serine/threonine kinase activity (active unit: p-T160-CDK2) (EC 2.7.11.22)
Cyclin E (CCNE1 or CCNE2) forms a complex with CDK2 and collaborates with the cyclin D-dependent kinases CDK4 and CDK6 in phosphorylating RB1 (Kelly et al.1998, Adams et al.1999). CDK4/CDK6-mediated monophosphorylation of RB1 is a pre-requisite for hyperphosphorylation and full inactivation of RB1 mediated by the CCNE:CDK2 complex (Connell-Crowley et al. 1997, Lundberg and Weinberg 1998, Brown et al. 1999, Harbour et al. 1999, Yu et al. 2000, Ezhevsky et al. 2001), with monophosphorylated RB1 being phosphorylated on 14 CDK sites out of 16 predicted sites (Narasimha et al. 2014).
Where:
  CCNE:p-T160-CDK2:hypophosphorylated RB1 = complex of Cyclin E:p-T160-CDK2, monophosphorylated RB1
  Cyclin E:p-T160-CDK2 = complex of p-T160-CDK2, Cyclin E
  p-T160-CDK2: with O-phospho-L-threonine at 160
  Cyclin E = any of CCNE1, CCNE2
  monophosphorylated RB1 = any of p-S230-RB1, p-S249-RB1, p-T252-RB1, p-S608-RB1, p-S612-RB1, p-S780-RB1, p-S788-RB1, p-S795-RB1, p-S807-RB1, p-S811-RB1, p-T356-RB1, p-T373-RB1, p-T821-RB1, p-T826-RB1
  p-S230-RB1: with O-phospho-L-serine at 230
  p-S249-RB1: with O-phospho-L-serine at 249
  p-T252-RB1: with O-phospho-L-threonine at 252
  p-S608-RB1: with O-phospho-L-serine at 608
  p-S612-RB1: with O-phospho-L-serine at 612
  p-S780-RB1: with O-phospho-L-serine at 780
  p-S788-RB1: with O-phospho-L-serine at 788
  p-S795-RB1: with O-phospho-L-serine at 795
  p-S807-RB1: with O-phospho-L-serine at 807
  p-S811-RB1: with O-phospho-L-serine at 811
  p-T356-RB1: with O-phospho-L-threonine at 356
  p-T373-RB1: with O-phospho-L-threonine at 373
  p-T821-RB1: with O-phospho-L-threonine at 821
  p-T826-RB1: with O-phospho-L-threonine at 826
  hyperphosphorylated RB1: with O-phospho-L-serine at 795, O-phospho-L-serine at 230, O-phospho-L-serine at 249, O-phospho-L-threonine at 252, O-phospho-L-serine at 608, O-phospho-L-serine at 612, O-phospho-L-serine at 780, O-phospho-L-serine at 788, O-phospho-L-serine at 807, O-phospho-L-serine at 811, O-phospho-L-threonine at 356, O-phospho-L-threonine at 373, O-phospho-L-threonine at 821, O-phospho-L-threonine at 826
References, PMID: 10207050, 10499802, 9190208, 11416152, 9447971, 9482921, 11032757, 24876129, 9891042
Follows, from another pathway: Association of Rb with Cyclin E:Cdk2 complexes (in Cyclin E associated events during G1/S transition)
Leads on, in another pathway, to: PP2A mediated localization of RB1 protein in chromatin (in Inhibition of replication initiation of damaged DNA by RB1/E2F1)

Participating genes (4): CCNE1, CCNE2, CDK2, RB1